Casini2022 - genome scale metabolic model (iMTD22IC) of Methanothermobacter thermautotrophicus Delta H (BioModels MODEL2211290001): Amino Acids (Homoserine)
Organism: Methanothermobacter thermautotrophicus str. Delta H
2 reactions and 2 genes.

1. MetX: Acetyl-CoA:L-homoserine O-acetyltransferase (HSERTA), EC 2.3.1.31
   Acetyl-CoA + L-Homoserine <=> Coenzyme A, CoA-SH + O-Acetyl-L-homoserine, O-Acetylhomoserine  (cytosol)
   Genes: ISG35_08725
   KEGG R01776

2. O acetylhomoserine thiol lyase (AHSERL2), EC 2.5.1.49
   Hydrogen sulfide + O-Acetyl-L-homoserine, O-Acetylhomoserine => Acetate + L-Homocysteine  (cytosol)
   Genes: ISG35_09200
   KEGG R01287